Regulator: GAT1
Species: Saccharomyces cerevisiae S288C
Database: Saccharomyces Genome Database
Regulator gene: YFL021W, Gat1p

Targets (19):
- AIM6 (YDL237W), Aim6p: chromatin immunoprecipitation-chip
- GUD1 (YDL238C), guanine deaminase: chromatin immunoprecipitation-chip
- NPR2 (YEL062W), nitrogen permease regulating protein NPR2: chromatin immunoprecipitation-chip
- CAN1 (YEL063C), arginine permease CAN1: chromatin immunoprecipitation-chip
- SIT1 (YEL065W), siderophore transporter: microarray RNA expression level
- DAL2 (YIR029W), allantoicase: chromatin immunoprecipitation-chip
- GZF3 (YJL110C), Gzf3p: chromatin immunoprecipitation-chip
- MHO1 (YJR008W), Mho1p: microarray RNA expression level
- CAL4 (YJR011C), Cal4p: chromatin immunoprecipitation-chip
- GPI14 (YJR013W), glycosylphosphatidylinositol-alpha 1,4 mannosyltransferase I: chromatin immunoprecipitation-chip
- LMO1 (YLL007C), Lmo1p: microarray RNA expression level
- IZH3 (YLR023C), Izh3p: chromatin immunoprecipitation-chip
- FRE1 (YLR214W), ferric/cupric-chelate reductase: microarray RNA expression level
- TAF13 (YML098W), Taf13p: chromatin immunoprecipitation-chip
- ARG81 (YML099C), Arg81p: chromatin immunoprecipitation-chip
- MPP6 (YNR024W), Mpp6p: microarray RNA expression level
- AKR2 (YOR034C), putative palmitoyltransferase AKR2: microarray RNA expression level
- FIT2 (YOR382W), Fit2p: microarray RNA expression level
- FIT3 (YOR383C), Fit3p: microarray RNA expression level
